Reduced complex sphingolipids
Key event 2024, AOP-Wiki

Level of organisation: Cellular
Upstream events: Inhibition of Ceramide Synthase
Downstream events: Affected folate transporter

Part of:
- Ceramide synthase inhibition leading to neural tube defects (AOP 449, as key event)

How it works:
Complex sphingolipids are derived from ceramide and have a rather large structural diversity. They inlude, for example, sphingomyelin (SM) and glycosphingolipids such as gangliosides (GM), and are essential constituents or eukaryotic membranes (Kolter and Sandhoff, 2006). Considering their biologically relevant role as components of the cell membrane and thus basal functioning of cells, a decrease in sphingolipids may result in a variety of adverse effecfts. For example, sphinoglipids have been assigned a role in the pathogenesis of various metabolic diseases (sphingolipidoses), myocardial infarction, hypertension and diabetis mellitus (Borodzicz et al., 2015; Kolter and Sandhoff, 2006).

References:
Borodzicz, S., Czarzasta, K., Kuch, M., Cudnoch-Jedrzejewska, A., 2015. Sphingolipids in cardiovascular diseases and metabolic disorders. Lipids Health Dis. 14, 1–8. https://doi.org/10.1186/s12944-015-0053-y
Kolter, T., Sandhoff, K., 2006. Sphingolipid metabolism diseases. Biochim. Biophys. Acta - Biomembr. 1758, 2057–2079. https://doi.org/10.1016/j.bbamem.2006.05.027